Rxfp2 (MGI:MGI:2153463)
GO-CAM causal activity model. Organism: Mus musculus.

Annotated activities:
- Rxfp2 acts causally upstream of or within adenylate cyclase-activating G protein-coupled receptor signaling pathway [mutant phenotype: PMID 12217959]
- Rxfp2 acts causally upstream of or within male gonad development [mutant phenotype: PMID 12217959]
- Rxfp2 has protein-hormone receptor activity [mutant phenotype: PMID 12217959]